Class: enzyme

Ligands:
BPKDi (inhibitor, inhibition, family selective; pIC50 9.0; human; PMID 20018189)
CRT 0066101 (inhibitor, inhibition, family selective; pIC50 8.7; human; PMID 20442301)

Target: protein kinase D3
Family: Protein kinase D (PKD) family
Genes: human PRKD3; mouse Prkd3; rat Prkd3